Homoaconitase, mitochondrial (LYS4, YDR234W, UniProt P49367); also called Homoaconitate hydratase

Organism: Saccharomyces cerevisiae S288C
EC: 4.2.1.36
Location: Mitochondrion
General function: Involved in metabolic process
Specific function: Responsible for the dehydration of cis-homoaconitate to homoisocitric acid

Pathways
lysine metabolism (PW002420); Lysine biosynthesis (ec00300)

Metabolites
Isocitric acid; Citric acid; (2R)-Homocitric acid; Homoisocitric acid; but-1-ene-1,2,4-tricarboxylic acid; cis-aconitic acid; water; cis-homoaconitate; (1R,2S)-homoisocitrate

Gene Ontology
Function: hydro-lyase activity; 4 iron, 4 sulfur cluster binding; homoaconitate hydratase activity; catalytic activity; lyase activity; binding; metal cluster binding; iron-sulfur cluster binding; carbon-oxygen lyase activity
Process: lysine metabolic process; lysine biosynthetic process; metabolic process; cellular metabolic process; cellular amino acid and derivative metabolic process; cellular amino acid metabolic process; aspartate family amino acid metabolic process

References
PMID 9541534, PMID 9169867, PMID 17322287, PMID 14562095, PMID 14562106